MNXR111766: 1,5-anhydro-D-mannitol:NADP+ oxidoreductase

Reaction: 1,5-anhydro-D-fructose (MNXM1060) + H(+) (MNXM1) + NADPH (MNXM738702) = 1,5-anhydro-D-mannitol (MNXM3777) + NADP(+) (MNXM5)
Mass and charge balanced.
Compounds:
- 1,5-anhydro-D-fructose (MNXM1060; chebi:16715), C6H10O5, charge 0, SMILES O=C1CO[C@H](CO)[C@@H](O)[C@@H]1O
- H(+) (MNXM1; mnx:PROTON), H, charge 1, SMILES [H+]
- NADPH (MNXM738702; chebi:57783), C21H26N7O17P3, charge -4, SMILES NC(=O)C1=CN([C@@H]2O[C@H](COP(=O)([O-])OP(=O)([O-])OC[C@H]3O[C@@H](N4C=NC5=C4N=CN=C5N)[C@H](OP(=O)([O-])[O-])[C@@H]3O)[C@@H](O)[C@H]2O)C=CC1
- 1,5-anhydro-D-mannitol (MNXM3777; chebi:49182), C6H12O5, charge 0, SMILES OC[C@H]1OC[C@@H](O)[C@@H](O)[C@@H]1O
- NADP(+) (MNXM5; chebi:58349), C21H25N7O17P3, charge -3, SMILES NC(=O)C1=CC=C[N+]([C@@H]2O[C@H](COP(=O)([O-])OP(=O)([O-])OC[C@H]3O[C@@H](N4C=NC5=C4N=CN=C5N)[C@H](OP(=O)([O-])[O-])[C@@H]3O)[C@@H](O)[C@H]2O)=C1
EC numbers: 1.1.1.292 (1,5-anhydro-D-fructose reductase (1,5-anhydro-D-mannitol-forming))

The same reaction in each source database:
- KEGG R08194 (1,5-anhydro-D-mannitol:NADP+ oxidoreductase): 1,5-Anhydro-D-mannitol + NADP+ <=> 1,5-Anhydro-D-fructose + NADPH + H+
- Rhea 24208: 1,5-anhydro-D-mannitol + NADP(+) = 1,5-anhydro-D-fructose + NADPH + H(+)
- SABIO-RK 12775: NADPH + 1,5-Anhydro-D-fructose = NADP+ + 1,5-Anhydro-D-mannitol
- SABIO-RK 12855: H+ + NADPH + 1,5-Anhydro-D-fructose = NADP+ + 1,5-Anhydro-D-mannitol
- ModelSEED rxn11728 (1,5-anhydro-D-mannitol:NADP+ oxidoreductase; 1,5-anhydro-D-fructose reductase (1,5-anhydro-D-mannitol-forming); 1,5-anhydro-D-fructose reductase (ambiguous); AFR; R08194): NADP + 1,5-Anhydro-D-mannitol = NADPH + H+ + 1,5-Anhydro-D-fructose
